MNXR205679: reaction in the MetaNetX namespace

Reaction: Fatty-Acid-Ld-Tg2-Pool (MNXM1563673) + O-alkylglycerone phosphate(2-) (MNXM1563904) = 1-alkyl 2-acylglycerol 3-phosphate (MNXM1563902) + H2O (WATER)
Not balanced or not checked.
Compounds:
- Fatty-Acid-Ld-Tg2-Pool (MNXM1563673; vmhM:HC02064), CHO2*, charge 0, SMILES [*]C(=O)O
- O-alkylglycerone phosphate(2-) (MNXM1563904; vmhM:akgp_hs), C3H4O6P*, charge -2, SMILES [*]OCC(=O)COP(=O)([O-])[O-]
- 1-alkyl 2-acylglycerol 3-phosphate (MNXM1563902; vmhM:ak2gp_hs), C4H5O7P*2, charge -2, SMILES [*]OCC(COP(=O)([O-])[O-])OC([*])=O
- H2O (WATER; mnx:WATER), H2O, charge 0, SMILES [H]O[H]

The same reaction in each source database:
- VMH HMR_7597: O-alkylglycerone phosphate(2-) + Fatty-Acid-Ld-Tg2-Pool => Water + 1-alkyl 2-acylglycerol 3-phosphate
